Chemokine signaling (part 2 of 2)
Organism: Homo sapiens. WikiPathways WP3929.
This pathway was inferred from Mus musculus pathway "Chemokine signaling pathway", WP2292 revision 89521, with a 91.0% conversion rate.
Classified as: chemokine mediated signaling pathway

- PRKACB: Original kegg element: gene;40;mmu:18747 mmu:18749 mmu:19108
- ADCY5: Original kegg element: gene;30;mmu:104110 mmu:104111 mmu:11512 mmu:11513 mmu:11514 mmu:11515 mmu:210044 mmu:224129 mmu:432530
- CCR3: Original kegg element: gene;1;mmu:12145 mmu:12458 mmu:12765 mmu:12766 mmu:12767 mmu:12768 mmu:12769 mmu:12770 mmu:12771 mmu:12772 mmu:12773 mmu:12774 mmu:12775 mmu:12776 mmu:12777 mmu:13051 mmu:227288 mmu:23832 mmu:80901
- XCR1: Original kegg element: gene;1;mmu:12145 mmu:12458 mmu:12765 mmu:12766 mmu:12767 mmu:12768 mmu:12769 mmu:12770 mmu:12771 mmu:12772 mmu:12773 mmu:12774 mmu:12775 mmu:12776 mmu:12777 mmu:13051 mmu:227288 mmu:23832 mmu:80901
- PXN: Original kegg element: gene;8;mmu:19303
- Ubiquitin mediated proteolysis: Original kegg element: map;49;path:mmu04120
- SHC1: Original kegg element: gene;16;mmu:20416 mmu:20418 mmu:216148 mmu:271849
- CCR10: Original kegg element: gene;1;mmu:12145 mmu:12458 mmu:12765 mmu:12766 mmu:12767 mmu:12768 mmu:12769 mmu:12770 mmu:12771 mmu:12772 mmu:12773 mmu:12774 mmu:12775 mmu:12776 mmu:12777 mmu:13051 mmu:227288 mmu:23832 mmu:80901
- GNG11: Original kegg element: gene;18;mmu:100042311 mmu:100043318 mmu:100043507 mmu:100503710 mmu:14688 mmu:14693 mmu:14695 mmu:14696 mmu:14697 mmu:14699 mmu:14700 mmu:14701 mmu:14702 mmu:14704 mmu:14706 mmu:14707 mmu:14708 mmu:14709 mmu:14710 mmu:436049 mmu:64337 mmu:66066
- PF4: Original kegg element: gene;2;mmu:100039053 mmu:100039863 mmu:100504977 mmu:14825 mmu:15945 mmu:16963 mmu:17329 mmu:18829 mmu:20290 mmu:20292 mmu:20293 mmu:20295 mmu:20296 mmu:20297 mmu:20299 mmu:20300 mmu:20301 mmu:20302 mmu:20303 mmu:20304 mmu:20305 mmu:20306 mmu:20307 mmu:20308 mmu:20309 mmu:20310 mmu:20311 mmu:20312 mmu:20315 mmu:24047 mmu:541307 mmu:55985 mmu:56066 mmu:56221 mmu:56744 mmu:56838 mmu:57266 mmu:57349 mmu:65956 mmu:66102
- Gm12844: Original kegg element: gene;9;mmu:11848 mmu:433749
- JAK3: Original kegg element: gene;3;mmu:16452 mmu:16453
- PAK1: Original kegg element: gene;42;mmu:18479
- WASL: Original kegg element: gene;33;mmu:22376 mmu:73178
- CXCL5: Original kegg element: gene;2;mmu:100039053 mmu:100039863 mmu:100504977 mmu:14825 mmu:15945 mmu:16963 mmu:17329 mmu:18829 mmu:20290 mmu:20292 mmu:20293 mmu:20295 mmu:20296 mmu:20297 mmu:20299 mmu:20300 mmu:20301 mmu:20302 mmu:20303 mmu:20304 mmu:20305 mmu:20306 mmu:20307 mmu:20308 mmu:20309 mmu:20310 mmu:20311 mmu:20312 mmu:20315 mmu:24047 mmu:541307 mmu:55985 mmu:56066 mmu:56221 mmu:56744 mmu:56838 mmu:57266 mmu:57349 mmu:65956 mmu:66102
- BCAR1: Original kegg element: gene;20;mmu:12927
- GNG2: Original kegg element: gene;18;mmu:100042311 mmu:100043318 mmu:100043507 mmu:100503710 mmu:14688 mmu:14693 mmu:14695 mmu:14696 mmu:14697 mmu:14699 mmu:14700 mmu:14701 mmu:14702 mmu:14704 mmu:14706 mmu:14707 mmu:14708 mmu:14709 mmu:14710 mmu:436049 mmu:64337 mmu:66066
- RASGRP2: Original kegg element: gene;31;mmu:19395
- STAT1: Original kegg element: gene;43;mmu:20846 mmu:20847 mmu:20848 mmu:20851
- SHC3: Original kegg element: gene;16;mmu:20416 mmu:20418 mmu:216148 mmu:271849
- PIK3CB: Original kegg element: gene;10;mmu:18706 mmu:18707 mmu:18708 mmu:18709 mmu:18710 mmu:30955 mmu:320207 mmu:74769
- CCL1: Original kegg element: gene;2;mmu:100039053 mmu:100039863 mmu:100504977 mmu:14825 mmu:15945 mmu:16963 mmu:17329 mmu:18829 mmu:20290 mmu:20292 mmu:20293 mmu:20295 mmu:20296 mmu:20297 mmu:20299 mmu:20300 mmu:20301 mmu:20302 mmu:20303 mmu:20304 mmu:20305 mmu:20306 mmu:20307 mmu:20308 mmu:20309 mmu:20310 mmu:20311 mmu:20312 mmu:20315 mmu:24047 mmu:541307 mmu:55985 mmu:56066 mmu:56221 mmu:56744 mmu:56838 mmu:57266 mmu:57349 mmu:65956 mmu:66102
- PIK3CD: Original kegg element: gene;10;mmu:18706 mmu:18707 mmu:18708 mmu:18709 mmu:18710 mmu:30955 mmu:320207 mmu:74769
- CCR7: Original kegg element: gene;1;mmu:12145 mmu:12458 mmu:12765 mmu:12766 mmu:12767 mmu:12768 mmu:12769 mmu:12770 mmu:12771 mmu:12772 mmu:12773 mmu:12774 mmu:12775 mmu:12776 mmu:12777 mmu:13051 mmu:227288 mmu:23832 mmu:80901
- Leukocyte transendothelial migration: Original kegg element: map;15;path:mmu04670
- AC006486.9: Original kegg element: gene;60;mmu:56637 mmu:606496
- GRK2: Original kegg element: gene;23;mmu:110355 mmu:14772 mmu:14773 mmu:24013 mmu:26385
- VAV1: Original kegg element: gene;27;mmu:22324 mmu:22325 mmu:57257
- STAT2: Original kegg element: gene;43;mmu:20846 mmu:20847 mmu:20848 mmu:20851
- CCL11: Original kegg element: gene;2;mmu:100039053 mmu:100039863 mmu:100504977 mmu:14825 mmu:15945 mmu:16963 mmu:17329 mmu:18829 mmu:20290 mmu:20292 mmu:20293 mmu:20295 mmu:20296 mmu:20297 mmu:20299 mmu:20300 mmu:20301 mmu:20302 mmu:20303 mmu:20304 mmu:20305 mmu:20306 mmu:20307 mmu:20308 mmu:20309 mmu:20310 mmu:20311 mmu:20312 mmu:20315 mmu:24047 mmu:541307 mmu:55985 mmu:56066 mmu:56221 mmu:56744 mmu:56838 mmu:57266 mmu:57349 mmu:65956 mmu:66102
- GRK6: Original kegg element: gene;23;mmu:110355 mmu:14772 mmu:14773 mmu:24013 mmu:26385
- PLCB3: Original kegg element: gene;11;mmu:18795 mmu:18796 mmu:18797 mmu:18798
- CXCL9: Original kegg element: gene;2;mmu:100039053 mmu:100039863 mmu:100504977 mmu:14825 mmu:15945 mmu:16963 mmu:17329 mmu:18829 mmu:20290 mmu:20292 mmu:20293 mmu:20295 mmu:20296 mmu:20297 mmu:20299 mmu:20300 mmu:20301 mmu:20302 mmu:20303 mmu:20304 mmu:20305 mmu:20306 mmu:20307 mmu:20308 mmu:20309 mmu:20310 mmu:20311 mmu:20312 mmu:20315 mmu:24047 mmu:541307 mmu:55985 mmu:56066 mmu:56221 mmu:56744 mmu:56838 mmu:57266 mmu:57349 mmu:65956 mmu:66102
- SHC2: Original kegg element: gene;16;mmu:20416 mmu:20418 mmu:216148 mmu:271849
- PIK3R5: Original kegg element: gene;10;mmu:18706 mmu:18707 mmu:18708 mmu:18709 mmu:18710 mmu:30955 mmu:320207 mmu:74769
- CXCR6: Original kegg element: gene;1;mmu:12145 mmu:12458 mmu:12765 mmu:12766 mmu:12767 mmu:12768 mmu:12769 mmu:12770 mmu:12771 mmu:12772 mmu:12773 mmu:12774 mmu:12775 mmu:12776 mmu:12777 mmu:13051 mmu:227288 mmu:23832 mmu:80901
- CXCL14: Original kegg element: gene;2;mmu:100039053 mmu:100039863 mmu:100504977 mmu:14825 mmu:15945 mmu:16963 mmu:17329 mmu:18829 mmu:20290 mmu:20292 mmu:20293 mmu:20295 mmu:20296 mmu:20297 mmu:20299 mmu:20300 mmu:20301 mmu:20302 mmu:20303 mmu:20304 mmu:20305 mmu:20306 mmu:20307 mmu:20308 mmu:20309 mmu:20310 mmu:20311 mmu:20312 mmu:20315 mmu:24047 mmu:541307 mmu:55985 mmu:56066 mmu:56221 mmu:56744 mmu:56838 mmu:57266 mmu:57349 mmu:65956 mmu:66102
- Ccl8: Original kegg element: gene;2;mmu:100039053 mmu:100039863 mmu:100504977 mmu:14825 mmu:15945 mmu:16963 mmu:17329 mmu:18829 mmu:20290 mmu:20292 mmu:20293 mmu:20295 mmu:20296 mmu:20297 mmu:20299 mmu:20300 mmu:20301 mmu:20302 mmu:20303 mmu:20304 mmu:20305 mmu:20306 mmu:20307 mmu:20308 mmu:20309 mmu:20310 mmu:20311 mmu:20312 mmu:20315 mmu:24047 mmu:541307 mmu:55985 mmu:56066 mmu:56221 mmu:56744 mmu:56838 mmu:57266 mmu:57349 mmu:65956 mmu:66102
- GNAI3: Original kegg element: gene;17;mmu:14677 mmu:14678 mmu:14679
- STAT5B: Original kegg element: gene;43;mmu:20846 mmu:20847 mmu:20848 mmu:20851
- CCR4: Original kegg element: gene;1;mmu:12145 mmu:12458 mmu:12765 mmu:12766 mmu:12767 mmu:12768 mmu:12769 mmu:12770 mmu:12771 mmu:12772 mmu:12773 mmu:12774 mmu:12775 mmu:12776 mmu:12777 mmu:13051 mmu:227288 mmu:23832 mmu:80901
- SHC4: Original kegg element: gene;16;mmu:20416 mmu:20418 mmu:216148 mmu:271849
- GNG7: Original kegg element: gene;18;mmu:100042311 mmu:100043318 mmu:100043507 mmu:100503710 mmu:14688 mmu:14693 mmu:14695 mmu:14696 mmu:14697 mmu:14699 mmu:14700 mmu:14701 mmu:14702 mmu:14704 mmu:14706 mmu:14707 mmu:14708 mmu:14709 mmu:14710 mmu:436049 mmu:64337 mmu:66066
- CXCR4: Original kegg element: gene;1;mmu:12145 mmu:12458 mmu:12765 mmu:12766 mmu:12767 mmu:12768 mmu:12769 mmu:12770 mmu:12771 mmu:12772 mmu:12773 mmu:12774 mmu:12775 mmu:12776 mmu:12777 mmu:13051 mmu:227288 mmu:23832 mmu:80901
- GNB1: Original kegg element: gene;18;mmu:100042311 mmu:100043318 mmu:100043507 mmu:100503710 mmu:14688 mmu:14693 mmu:14695 mmu:14696 mmu:14697 mmu:14699 mmu:14700 mmu:14701 mmu:14702 mmu:14704 mmu:14706 mmu:14707 mmu:14708 mmu:14709 mmu:14710 mmu:436049 mmu:64337 mmu:66066
- MAPK1: Original kegg element: gene;44;mmu:26413 mmu:26417
- PRKCZ: Original kegg element: gene;52;mmu:18762
- Gm4356: Original kegg element: gene;18;mmu:100042311 mmu:100043318 mmu:100043507 mmu:100503710 mmu:14688 mmu:14693 mmu:14695 mmu:14696 mmu:14697 mmu:14699 mmu:14700 mmu:14701 mmu:14702 mmu:14704 mmu:14706 mmu:14707 mmu:14708 mmu:14709 mmu:14710 mmu:436049 mmu:64337 mmu:66066
- ITK: Original kegg element: gene;28;mmu:16428
- Regulation of actin cytoskeleton: Original kegg element: map;4;path:mmu04810
- GRB2: Original kegg element: gene;19;mmu:14784
- PIK3CA: Original kegg element: gene;10;mmu:18706 mmu:18707 mmu:18708 mmu:18709 mmu:18710 mmu:30955 mmu:320207 mmu:74769
- ROCK1: Original kegg element: gene;25;mmu:19877 mmu:19878
- PRKX: Original kegg element: gene;40;mmu:18747 mmu:18749 mmu:19108
- ROCK2: Original kegg element: gene;25;mmu:19877 mmu:19878
- CCL21: Original kegg element: gene;2;mmu:100039053 mmu:100039863 mmu:100504977 mmu:14825 mmu:15945 mmu:16963 mmu:17329 mmu:18829 mmu:20290 mmu:20292 mmu:20293 mmu:20295 mmu:20296 mmu:20297 mmu:20299 mmu:20300 mmu:20301 mmu:20302 mmu:20303 mmu:20304 mmu:20305 mmu:20306 mmu:20307 mmu:20308 mmu:20309 mmu:20310 mmu:20311 mmu:20312 mmu:20315 mmu:24047 mmu:541307 mmu:55985 mmu:56066 mmu:56221 mmu:56744 mmu:56838 mmu:57266 mmu:57349 mmu:65956 mmu:66102
- RELA: Original kegg element: gene;53;mmu:18033 mmu:19697
- SOS1: Original kegg element: gene;58;mmu:20662 mmu:20663
- CXCR3: Original kegg element: gene;1;mmu:12145 mmu:12458 mmu:12765 mmu:12766 mmu:12767 mmu:12768 mmu:12769 mmu:12770 mmu:12771 mmu:12772 mmu:12773 mmu:12774 mmu:12775 mmu:12776 mmu:12777 mmu:13051 mmu:227288 mmu:23832 mmu:80901
- GNG12: Original kegg element: gene;18;mmu:100042311 mmu:100043318 mmu:100043507 mmu:100503710 mmu:14688 mmu:14693 mmu:14695 mmu:14696 mmu:14697 mmu:14699 mmu:14700 mmu:14701 mmu:14702 mmu:14704 mmu:14706 mmu:14707 mmu:14708 mmu:14709 mmu:14710 mmu:436049 mmu:64337 mmu:66066
- guanine nucleotide-binding protein G(I)/G(S)/G(O) subunit gamma-12-like: Original kegg element: gene;18;mmu:100042311 mmu:100043318 mmu:100043507 mmu:100503710 mmu:14688 mmu:14693 mmu:14695 mmu:14696 mmu:14697 mmu:14699 mmu:14700 mmu:14701 mmu:14702 mmu:14704 mmu:14706 mmu:14707 mmu:14708 mmu:14709 mmu:14710 mmu:436049 mmu:64337 mmu:66066
- GNG8: Original kegg element: gene;18;mmu:100042311 mmu:100043318 mmu:100043507 mmu:100503710 mmu:14688 mmu:14693 mmu:14695 mmu:14696 mmu:14697 mmu:14699 mmu:14700 mmu:14701 mmu:14702 mmu:14704 mmu:14706 mmu:14707 mmu:14708 mmu:14709 mmu:14710 mmu:436049 mmu:64337 mmu:66066
- ADCY7: Original kegg element: gene;30;mmu:104110 mmu:104111 mmu:11512 mmu:11513 mmu:11514 mmu:11515 mmu:210044 mmu:224129 mmu:432530
- RAP1A: Original kegg element: gene;32;mmu:109905 mmu:215449
- KRAS: Original kegg element: gene;46;mmu:15461 mmu:16653 mmu:18176
- XCL1: Original kegg element: gene;2;mmu:100039053 mmu:100039863 mmu:100504977 mmu:14825 mmu:15945 mmu:16963 mmu:17329 mmu:18829 mmu:20290 mmu:20292 mmu:20293 mmu:20295 mmu:20296 mmu:20297 mmu:20299 mmu:20300 mmu:20301 mmu:20302 mmu:20303 mmu:20304 mmu:20305 mmu:20306 mmu:20307 mmu:20308 mmu:20309 mmu:20310 mmu:20311 mmu:20312 mmu:20315 mmu:24047 mmu:541307 mmu:55985 mmu:56066 mmu:56221 mmu:56744 mmu:56838 mmu:57266 mmu:57349 mmu:65956 mmu:66102
- SOS2: Original kegg element: gene;58;mmu:20662 mmu:20663
- PLCB2: Original kegg element: gene;11;mmu:18795 mmu:18796 mmu:18797 mmu:18798
- AKT2: Original kegg element: gene;45;mmu:11651 mmu:11652 mmu:23797
- CCR2: Original kegg element: gene;1;mmu:12145 mmu:12458 mmu:12765 mmu:12766 mmu:12767 mmu:12768 mmu:12769 mmu:12770 mmu:12771 mmu:12772 mmu:12773 mmu:12774 mmu:12775 mmu:12776 mmu:12777 mmu:13051 mmu:227288 mmu:23832 mmu:80901
- CXCL12: Original kegg element: gene;2;mmu:100039053 mmu:100039863 mmu:100504977 mmu:14825 mmu:15945 mmu:16963 mmu:17329 mmu:18829 mmu:20290 mmu:20292 mmu:20293 mmu:20295 mmu:20296 mmu:20297 mmu:20299 mmu:20300 mmu:20301 mmu:20302 mmu:20303 mmu:20304 mmu:20305 mmu:20306 mmu:20307 mmu:20308 mmu:20309 mmu:20310 mmu:20311 mmu:20312 mmu:20315 mmu:24047 mmu:541307 mmu:55985 mmu:56066 mmu:56221 mmu:56744 mmu:56838 mmu:57266 mmu:57349 mmu:65956 mmu:66102
- CXCL3: Original kegg element: gene;2;mmu:100039053 mmu:100039863 mmu:100504977 mmu:14825 mmu:15945 mmu:16963 mmu:17329 mmu:18829 mmu:20290 mmu:20292 mmu:20293 mmu:20295 mmu:20296 mmu:20297 mmu:20299 mmu:20300 mmu:20301 mmu:20302 mmu:20303 mmu:20304 mmu:20305 mmu:20306 mmu:20307 mmu:20308 mmu:20309 mmu:20310 mmu:20311 mmu:20312 mmu:20315 mmu:24047 mmu:541307 mmu:55985 mmu:56066 mmu:56221 mmu:56744 mmu:56838 mmu:57266 mmu:57349 mmu:65956 mmu:66102
- NCF1: Original kegg element: gene;38;mmu:17969
- GNGT1: Original kegg element: gene;18;mmu:100042311 mmu:100043318 mmu:100043507 mmu:100503710 mmu:14688 mmu:14693 mmu:14695 mmu:14696 mmu:14697 mmu:14699 mmu:14700 mmu:14701 mmu:14702 mmu:14704 mmu:14706 mmu:14707 mmu:14708 mmu:14709 mmu:14710 mmu:436049 mmu:64337 mmu:66066
- CXCL10: Original kegg element: gene;2;mmu:100039053 mmu:100039863 mmu:100504977 mmu:14825 mmu:15945 mmu:16963 mmu:17329 mmu:18829 mmu:20290 mmu:20292 mmu:20293 mmu:20295 mmu:20296 mmu:20297 mmu:20299 mmu:20300 mmu:20301 mmu:20302 mmu:20303 mmu:20304 mmu:20305 mmu:20306 mmu:20307 mmu:20308 mmu:20309 mmu:20310 mmu:20311 mmu:20312 mmu:20315 mmu:24047 mmu:541307 mmu:55985 mmu:56066 mmu:56221 mmu:56744 mmu:56838 mmu:57266 mmu:57349 mmu:65956 mmu:66102
- CCL24: Original kegg element: gene;2;mmu:100039053 mmu:100039863 mmu:100504977 mmu:14825 mmu:15945 mmu:16963 mmu:17329 mmu:18829 mmu:20290 mmu:20292 mmu:20293 mmu:20295 mmu:20296 mmu:20297 mmu:20299 mmu:20300 mmu:20301 mmu:20302 mmu:20303 mmu:20304 mmu:20305 mmu:20306 mmu:20307 mmu:20308 mmu:20309 mmu:20310 mmu:20311 mmu:20312 mmu:20315 mmu:24047 mmu:541307 mmu:55985 mmu:56066 mmu:56221 mmu:56744 mmu:56838 mmu:57266 mmu:57349 mmu:65956 mmu:66102
- GRK4: Original kegg element: gene;23;mmu:110355 mmu:14772 mmu:14773 mmu:24013 mmu:26385
- CCR6: Original kegg element: gene;1;mmu:12145 mmu:12458 mmu:12765 mmu:12766 mmu:12767 mmu:12768 mmu:12769 mmu:12770 mmu:12771 mmu:12772 mmu:12773 mmu:12774 mmu:12775 mmu:12776 mmu:12777 mmu:13051 mmu:227288 mmu:23832 mmu:80901
- CCL3: Original kegg element: gene;2;mmu:100039053 mmu:100039863 mmu:100504977 mmu:14825 mmu:15945 mmu:16963 mmu:17329 mmu:18829 mmu:20290 mmu:20292 mmu:20293 mmu:20295 mmu:20296 mmu:20297 mmu:20299 mmu:20300 mmu:20301 mmu:20302 mmu:20303 mmu:20304 mmu:20305 mmu:20306 mmu:20307 mmu:20308 mmu:20309 mmu:20310 mmu:20311 mmu:20312 mmu:20315 mmu:24047 mmu:541307 mmu:55985 mmu:56066 mmu:56221 mmu:56744 mmu:56838 mmu:57266 mmu:57349 mmu:65956 mmu:66102
- AKT3: Original kegg element: gene;45;mmu:11651 mmu:11652 mmu:23797
- CCR9: Original kegg element: gene;1;mmu:12145 mmu:12458 mmu:12765 mmu:12766 mmu:12767 mmu:12768 mmu:12769 mmu:12770 mmu:12771 mmu:12772 mmu:12773 mmu:12774 mmu:12775 mmu:12776 mmu:12777 mmu:13051 mmu:227288 mmu:23832 mmu:80901
- PLCB1 (LOC105372522): Original kegg element: gene;11;mmu:18795 mmu:18796 mmu:18797 mmu:18798
- IKBKB: Original kegg element: gene;54;mmu:12675 mmu:16150 mmu:16151
- HRAS: Original kegg element: gene;46;mmu:15461 mmu:16653 mmu:18176
- CCL28: Original kegg element: gene;2;mmu:100039053 mmu:100039863 mmu:100504977 mmu:14825 mmu:15945 mmu:16963 mmu:17329 mmu:18829 mmu:20290 mmu:20292 mmu:20293 mmu:20295 mmu:20296 mmu:20297 mmu:20299 mmu:20300 mmu:20301 mmu:20302 mmu:20303 mmu:20304 mmu:20305 mmu:20306 mmu:20307 mmu:20308 mmu:20309 mmu:20310 mmu:20311 mmu:20312 mmu:20315 mmu:24047 mmu:541307 mmu:55985 mmu:56066 mmu:56221 mmu:56744 mmu:56838 mmu:57266 mmu:57349 mmu:65956 mmu:66102
- PARD3: Original kegg element: gene;35;mmu:93742
- TIAM2: Original kegg element: gene;37;mmu:21844 mmu:24001
- Ccl2: Original kegg element: gene;2;mmu:100039053 mmu:100039863 mmu:100504977 mmu:14825 mmu:15945 mmu:16963 mmu:17329 mmu:18829 mmu:20290 mmu:20292 mmu:20293 mmu:20295 mmu:20296 mmu:20297 mmu:20299 mmu:20300 mmu:20301 mmu:20302 mmu:20303 mmu:20304 mmu:20305 mmu:20306 mmu:20307 mmu:20308 mmu:20309 mmu:20310 mmu:20311 mmu:20312 mmu:20315 mmu:24047 mmu:541307 mmu:55985 mmu:56066 mmu:56221 mmu:56744 mmu:56838 mmu:57266 mmu:57349 mmu:65956 mmu:66102
- AKT1: Original kegg element: gene;45;mmu:11651 mmu:11652 mmu:23797
- CXCR2: Original kegg element: gene;1;mmu:12145 mmu:12458 mmu:12765 mmu:12766 mmu:12767 mmu:12768 mmu:12769 mmu:12770 mmu:12771 mmu:12772 mmu:12773 mmu:12774 mmu:12775 mmu:12776 mmu:12777 mmu:13051 mmu:227288 mmu:23832 mmu:80901
- Cxcl15: Original kegg element: gene;2;mmu:100039053 mmu:100039863 mmu:100504977 mmu:14825 mmu:15945 mmu:16963 mmu:17329 mmu:18829 mmu:20290 mmu:20292 mmu:20293 mmu:20295 mmu:20296 mmu:20297 mmu:20299 mmu:20300 mmu:20301 mmu:20302 mmu:20303 mmu:20304 mmu:20305 mmu:20306 mmu:20307 mmu:20308 mmu:20309 mmu:20310 mmu:20311 mmu:20312 mmu:20315 mmu:24047 mmu:541307 mmu:55985 mmu:56066 mmu:56221 mmu:56744 mmu:56838 mmu:57266 mmu:57349 mmu:65956 mmu:66102
- VAV3: Original kegg element: gene;27;mmu:22324 mmu:22325 mmu:57257
- NRAS: Original kegg element: gene;46;mmu:15461 mmu:16653 mmu:18176
- FGR: Original kegg element: gene;7;mmu:12988 mmu:14191 mmu:15162 mmu:17096 mmu:666513
- PTK2B: Original kegg element: gene;41;mmu:19229
- GNB4: Original kegg element: gene;18;mmu:100042311 mmu:100043318 mmu:100043507 mmu:100503710 mmu:14688 mmu:14693 mmu:14695 mmu:14696 mmu:14697 mmu:14699 mmu:14700 mmu:14701 mmu:14702 mmu:14704 mmu:14706 mmu:14707 mmu:14708 mmu:14709 mmu:14710 mmu:436049 mmu:64337 mmu:66066
- WAS: Original kegg element: gene;33;mmu:22376 mmu:73178
- CCL19: Original kegg element: gene;2;mmu:100039053 mmu:100039863 mmu:100504977 mmu:14825 mmu:15945 mmu:16963 mmu:17329 mmu:18829 mmu:20290 mmu:20292 mmu:20293 mmu:20295 mmu:20296 mmu:20297 mmu:20299 mmu:20300 mmu:20301 mmu:20302 mmu:20303 mmu:20304 mmu:20305 mmu:20306 mmu:20307 mmu:20308 mmu:20309 mmu:20310 mmu:20311 mmu:20312 mmu:20315 mmu:24047 mmu:541307 mmu:55985 mmu:56066 mmu:56221 mmu:56744 mmu:56838 mmu:57266 mmu:57349 mmu:65956 mmu:66102
- PRKCZ: Original kegg element: gene;36;mmu:18762
- CCL25: Original kegg element: gene;2;mmu:100039053 mmu:100039863 mmu:100504977 mmu:14825 mmu:15945 mmu:16963 mmu:17329 mmu:18829 mmu:20290 mmu:20292 mmu:20293 mmu:20295 mmu:20296 mmu:20297 mmu:20299 mmu:20300 mmu:20301 mmu:20302 mmu:20303 mmu:20304 mmu:20305 mmu:20306 mmu:20307 mmu:20308 mmu:20309 mmu:20310 mmu:20311 mmu:20312 mmu:20315 mmu:24047 mmu:541307 mmu:55985 mmu:56066 mmu:56221 mmu:56744 mmu:56838 mmu:57266 mmu:57349 mmu:65956 mmu:66102
- MAPK3: Original kegg element: gene;44;mmu:26413 mmu:26417
- ADCY3: Original kegg element: gene;30;mmu:104110 mmu:104111 mmu:11512 mmu:11513 mmu:11514 mmu:11515 mmu:210044 mmu:224129 mmu:432530
- GRK1: Original kegg element: gene;23;mmu:110355 mmu:14772 mmu:14773 mmu:24013 mmu:26385
- ADCY4: Original kegg element: gene;30;mmu:104110 mmu:104111 mmu:11512 mmu:11513 mmu:11514 mmu:11515 mmu:210044 mmu:224129 mmu:432530
- ADCY8: Original kegg element: gene;30;mmu:104110 mmu:104111 mmu:11512 mmu:11513 mmu:11514 mmu:11515 mmu:210044 mmu:224129 mmu:432530
- Gm3785: Original kegg element: gene;18;mmu:100042311 mmu:100043318 mmu:100043507 mmu:100503710 mmu:14688 mmu:14693 mmu:14695 mmu:14696 mmu:14697 mmu:14699 mmu:14700 mmu:14701 mmu:14702 mmu:14704 mmu:14706 mmu:14707 mmu:14708 mmu:14709 mmu:14710 mmu:436049 mmu:64337 mmu:66066
- GNG13: Original kegg element: gene;18;mmu:100042311 mmu:100043318 mmu:100043507 mmu:100503710 mmu:14688 mmu:14693 mmu:14695 mmu:14696 mmu:14697 mmu:14699 mmu:14700 mmu:14701 mmu:14702 mmu:14704 mmu:14706 mmu:14707 mmu:14708 mmu:14709 mmu:14710 mmu:436049 mmu:64337 mmu:66066
- Jak-STAT signaling pathway: Original kegg element: map;26;path:mmu04630
- Rhoa: Original kegg element: gene;9;mmu:11848 mmu:433749
- ELMO1: Original kegg element: gene;21;mmu:140580
- c-C motif chemokine 12-like: Original kegg element: gene;2;mmu:100039053 mmu:100039863 mmu:100504977 mmu:14825 mmu:15945 mmu:16963 mmu:17329 mmu:18829 mmu:20290 mmu:20292 mmu:20293 mmu:20295 mmu:20296 mmu:20297 mmu:20299 mmu:20300 mmu:20301 mmu:20302 mmu:20303 mmu:20304 mmu:20305 mmu:20306 mmu:20307 mmu:20308 mmu:20309 mmu:20310 mmu:20311 mmu:20312 mmu:20315 mmu:24047 mmu:541307 mmu:55985 mmu:56066 mmu:56221 mmu:56744 mmu:56838 mmu:57266 mmu:57349 mmu:65956 mmu:66102
- HCK: Original kegg element: gene;7;mmu:12988 mmu:14191 mmu:15162 mmu:17096 mmu:666513
- CXCL13: Original kegg element: gene;2;mmu:100039053 mmu:100039863 mmu:100504977 mmu:14825 mmu:15945 mmu:16963 mmu:17329 mmu:18829 mmu:20290 mmu:20292 mmu:20293 mmu:20295 mmu:20296 mmu:20297 mmu:20299 mmu:20300 mmu:20301 mmu:20302 mmu:20303 mmu:20304 mmu:20305 mmu:20306 mmu:20307 mmu:20308 mmu:20309 mmu:20310 mmu:20311 mmu:20312 mmu:20315 mmu:24047 mmu:541307 mmu:55985 mmu:56066 mmu:56221 mmu:56744 mmu:56838 mmu:57266 mmu:57349 mmu:65956 mmu:66102
- GNAI1: Original kegg element: gene;17;mmu:14677 mmu:14678 mmu:14679
- NFKBIA: Original kegg element: gene;55;mmu:18035 mmu:18036
- STAT3: Original kegg element: gene;43;mmu:20846 mmu:20847 mmu:20848 mmu:20851
- CXCR5: Original kegg element: gene;1;mmu:12145 mmu:12458 mmu:12765 mmu:12766 mmu:12767 mmu:12768 mmu:12769 mmu:12770 mmu:12771 mmu:12772 mmu:12773 mmu:12774 mmu:12775 mmu:12776 mmu:12777 mmu:13051 mmu:227288 mmu:23832 mmu:80901
- CCL26: Original kegg element: gene;2;mmu:100039053 mmu:100039863 mmu:100504977 mmu:14825 mmu:15945 mmu:16963 mmu:17329 mmu:18829 mmu:20290 mmu:20292 mmu:20293 mmu:20295 mmu:20296 mmu:20297 mmu:20299 mmu:20300 mmu:20301 mmu:20302 mmu:20303 mmu:20304 mmu:20305 mmu:20306 mmu:20307 mmu:20308 mmu:20309 mmu:20310 mmu:20311 mmu:20312 mmu:20315 mmu:24047 mmu:541307 mmu:55985 mmu:56066 mmu:56221 mmu:56744 mmu:56838 mmu:57266 mmu:57349 mmu:65956 mmu:66102
- ADCY9: Original kegg element: gene;30;mmu:104110 mmu:104111 mmu:11512 mmu:11513 mmu:11514 mmu:11515 mmu:210044 mmu:224129 mmu:432530
- MAP2K1: Original kegg element: gene;47;mmu:26395
- PRKCD: Original kegg element: gene;34;mmu:18751 mmu:18753
- GNB2: Original kegg element: gene;18;mmu:100042311 mmu:100043318 mmu:100043507 mmu:100503710 mmu:14688 mmu:14693 mmu:14695 mmu:14696 mmu:14697 mmu:14699 mmu:14700 mmu:14701 mmu:14702 mmu:14704 mmu:14706 mmu:14707 mmu:14708 mmu:14709 mmu:14710 mmu:436049 mmu:64337 mmu:66066
- CCL5: Original kegg element: gene;2;mmu:100039053 mmu:100039863 mmu:100504977 mmu:14825 mmu:15945 mmu:16963 mmu:17329 mmu:18829 mmu:20290 mmu:20292 mmu:20293 mmu:20295 mmu:20296 mmu:20297 mmu:20299 mmu:20300 mmu:20301 mmu:20302 mmu:20303 mmu:20304 mmu:20305 mmu:20306 mmu:20307 mmu:20308 mmu:20309 mmu:20310 mmu:20311 mmu:20312 mmu:20315 mmu:24047 mmu:541307 mmu:55985 mmu:56066 mmu:56221 mmu:56744 mmu:56838 mmu:57266 mmu:57349 mmu:65956 mmu:66102
- NFKBIB: Original kegg element: gene;55;mmu:18035 mmu:18036
- GRK5: Original kegg element: gene;23;mmu:110355 mmu:14772 mmu:14773 mmu:24013 mmu:26385
- RAP1B: Original kegg element: gene;32;mmu:109905 mmu:215449
- ARRB1: Original kegg element: gene;24;mmu:109689 mmu:216869
- IKBKG: Original kegg element: gene;54;mmu:12675 mmu:16150 mmu:16151
- ADCY1: Original kegg element: gene;30;mmu:104110 mmu:104111 mmu:11512 mmu:11513 mmu:11514 mmu:11515 mmu:210044 mmu:224129 mmu:432530
- CCL20: Original kegg element: gene;2;mmu:100039053 mmu:100039863 mmu:100504977 mmu:14825 mmu:15945 mmu:16963 mmu:17329 mmu:18829 mmu:20290 mmu:20292 mmu:20293 mmu:20295 mmu:20296 mmu:20297 mmu:20299 mmu:20300 mmu:20301 mmu:20302 mmu:20303 mmu:20304 mmu:20305 mmu:20306 mmu:20307 mmu:20308 mmu:20309 mmu:20310 mmu:20311 mmu:20312 mmu:20315 mmu:24047 mmu:541307 mmu:55985 mmu:56066 mmu:56221 mmu:56744 mmu:56838 mmu:57266 mmu:57349 mmu:65956 mmu:66102
- GNG3: Original kegg element: gene;18;mmu:100042311 mmu:100043318 mmu:100043507 mmu:100503710 mmu:14688 mmu:14693 mmu:14695 mmu:14696 mmu:14697 mmu:14699 mmu:14700 mmu:14701 mmu:14702 mmu:14704 mmu:14706 mmu:14707 mmu:14708 mmu:14709 mmu:14710 mmu:436049 mmu:64337 mmu:66066
- ADCY6: Original kegg element: gene;30;mmu:104110 mmu:104111 mmu:11512 mmu:11513 mmu:11514 mmu:11515 mmu:210044 mmu:224129 mmu:432530
- PIK3CG: Original kegg element: gene;10;mmu:18706 mmu:18707 mmu:18708 mmu:18709 mmu:18710 mmu:30955 mmu:320207 mmu:74769
References:
- https://www.genome.jp/dbget-bin/www_bget?pathway:map04062. KEGG Pathway map04062